Relations of Homo sapiens CYP4X1 in Comparative Toxicogenomics Database, through Pathway Commons
Pathway Commons computed the links between genes from records about chemicals. Many just mean that two genes share a chemical or a treatment in the cited papers.

CYP4X1 has its expression controlled by NOG [PMID 27188386]; TGFB1 [PMID 30165855]; TP53 [PMID 19946333].
CYP4X1 is affected by 17beta-estradiol [PMID 20106945, 30165855]; 2,3,7,8-tetrachlorodibenzodioxine [PMID 20106945, 26159488]; CGP 52608 [PMID 28238834]; O-methyleugenol [PMID 32234424]; aflatoxin B1 [PMID 20106945, 22100608]; arsenite(3-) [PMID 23974009]; benzo[a]pyrene [PMID 20064835, 20106945, 27901495, 32234424]; butan-1-ol [PMID 29432896]; calcitriol [PMID 27107558]; carbamazepine [PMID 25979313]; copper(II) sulfate [PMID 19549813]; cyclosporin A [PMID 20106945]; cytarabine [PMID 21198554]; diazinon [PMID 22964155]; dorsomorphin [PMID 27188386]; entinostat [PMID 26272509, 27188386]; ethanol [PMID 29432896]; fenofibrate [PMID 25572481]; folic acid [PMID 21867686]; hydralazine [PMID 17183730]; isobutanol [PMID 29432896]; lead(0) [PMID 28903495]; paracetamol [PMID 29067470]; perfluorononanoic acid [PMID 32588087]; pirinixic acid [PMID 15797250].
CYP4X1 is affected by silicon dioxide [PMID 23806026]; thapsigargin [PMID 29453283]; trichostatin A [PMID 24935251]; valproic acid [PMID 17183730, 23179753, 24383497, 24935251, 26272509, 27188386 and 2 more].
CYP4X1 is in a complex with RORA.